DPM1, dolichyl-phosphate mannosyltransferase polypeptide 1, catalytic subunit (Homo sapiens)
============================================================

Lipid-related gene in the LIPID MAPS Proteome Database (LMP004810). Gene ID 8813. UniProt O60762.

Synonyms: CDGIE; MPDS
Alternate names: dolichol-phosphate mannosyltransferase subunit 1; DPM synthase subunit 1; MPD synthase subunit 1; mannose-P-dolichol synthase subunit 1; DPM synthase complex, catalytic subunit; dolichol monophosphate mannose synthase; dolichol-phosphate mannose synthase subunit 1; dolichyl-phosphate beta-D-mannosyltransferase subunit 1
Map Location: 20q13.13
EC Number: 2.4.1.83
Summary: Dolichol-phosphate mannose (Dol-P-Man) serves as a donor of mannosyl residues on the lumenal side of the endoplasmic reticulum (ER). Lack of Dol-P-Man results in defective surface expression of GPI-anchored proteins. Dol-P-Man is synthesized from GDP-mannose and dolichol-phosphate on the cytosolic side of the ER by the enzyme dolichyl-phosphate mannosyltransferase. Human DPM1 lacks a carboxy-terminal transmembrane domain and signal sequence and is regulated by DPM2. [provided by RefSeq, Jul 2008]
Catalytic Activity: GDP-mannose + dolichyl phosphate = GDP + dolichyl D-mannosyl phosphate.
Disease: Congenital disorder of glycosylation 1E (CDG1E) [MIM
Function: Transfers mannose from GDP-mannose to dolichol monophosphate to form dolichol phosphate mannose (Dol-P-Man) which is the mannosyl donor in pathways leading to N-glycosylation, glycosyl phosphatidylinositol membrane anchoring, and O- mannosylation of proteins; catalytic subunit of the dolichol- phosphate mannose (DPM) synthase complex.
Pathway: Protein modification; protein glycosylation.
Similarity: Belongs to the glycosyltransferase 2 family.
Subcellular Location: Endoplasmic reticulum.
Subunit: Component of the dolichol-phosphate mannose (DPM) synthase complex composed of DPM1, DPM2 and DPM3; in the complex interacts directly with DPM3. {ECO
KEGG pathways: Metabolic pathways; N-Glycan biosynthesis
Reactome pathways: Synthesis of dolichyl-phosphate mannose; Synthesis of substrates in N-glycan biosythesis
GO function: alcohol binding (IEA); dolichyl-phosphate beta-D-mannosyltransferase activity (IDA); dolichyl-phosphate-mannose-protein mannosyltransferase activity (IDA); mannose binding (IEA)
GO process: cellular protein metabolic process (TAS); C-terminal protein lipidation (TAS); dolichol-linked oligosaccharide biosynthetic process (TAS); dolichol metabolic process (IDA); GDP-mannose metabolic process (IEA); GPI anchor biosynthetic process (IDA); post-translational protein modification (TAS); protein mannosylation (IDA); protein N-linked glycosylation via asparagine (TAS); protein O-linked mannosylation (IDA)
GO component: dolichol-phosphate-mannose synthase complex (IDA); endoplasmic reticulum (IDA); endoplasmic reticulum membrane (IDA); membrane (IDA); nucleus (IDA)
Domains: Glycosyltransferase 2-like; Nucleotide-diphospho-sugar transferases